Curated chemical-gene interactions, Comparative Toxicogenomics Database
Organism: Rattus norvegicus

Effects on cell and tissue processes:
- [Genistein affects carboxylic acid metabolic process] which results in increased abundance of the compound, in Plasma (PMID 39954026)
- [Cisplatin affects organic acid metabolic process] which results in decreased abundance of the compound, in Serum (PMID 39182635)

Compound: 2-hydroxybutyric acid (MeSH C031570)
